Regulon: ybhL regulon
Species: Brucella melitensis 16M
Database: RegPrecise 3
Regulator family: RF00520
Regulog: ybhL - Rhizobiales
Regulator type: RNA regulatory element
Size: 1 genes in 1 operons
Method: comparative genomics reconstruction; positions are relative to the first gene's start codon

Regulated operons:
- ybhL. Element: ACAGGCATGCTGGGG... at -95 (score 44.6). Genes: ybhL (BMEI1859): Integral membrane protein.
